Methoxamine
Canis lupus familiaris, Comparative Toxicogenomics Database, MeSH D008729

Effects on cell and tissue processes:
- Methoxamine inhibits the reaction [Nitroglycerin results in decreased regulation of blood pressure], in Blood Vessels (PMID 1836097)
